Pathway figure: Roles of Microphthalmia Transcription Factor and pigmentation in melanoma
Paper: The roles of Microphthalmia Transcription Factor and pigmentation in melanoma. Jennifer J Hsiao, et al. Arch Biochem Biophys. ;563:28-34. PMC4336945, Figure 3
Automatic matches of the figure's words to Homo sapiens gene names (unchecked): POMC, TYRP1, DCT, MITF

Caption: The physiologic skin pigmentation response (tanning) begins with exposure to UV radiation, which causes DNA damage and thus upregulates p53, leading to POMC transcription in keratinocytes. POMC is enzymatically cleaved to produce αMSH, which binds to MC1R on melanocytes. This triggers the rest of the tanning response, ultimately resulting in transcription of MITF and its targets, which include the pigmentation enzymes tyrosinase, DCT, and TYRP1. Melanin is produced in melanosomes and transported to keratinocytes, where they form protective caps over the keratinocyte nuclei. Synthesis of both types of melanins (bottom) begins with the amino acid tyrosine. Tyrosinase catalyzes the rate-limiting step for both eumelanin and pheomelanin. Eumelanin synthesis additionally requires the enzymes DCT and TYRP1, while pheomelanin additionally requires the amino acid cysteine.
